# dopamine receptor D1
KEGG ortholog K04144
Symbol: DRD1

## Pathways
- Calcium signaling pathway (map04020)
- cAMP signaling pathway (map04024)
- Neuroactive ligand-receptor interaction (map04080)
- Hormone signaling (map04081)
- Neuroactive ligand signaling (map04082)
- Gap junction (map04540)
- Dopaminergic synapse (map04728)
- Parkinson disease (map05012)
- Cocaine addiction (map05030)
- Amphetamine addiction (map05031)
- Morphine addiction (map05032)
- Alcoholism (map05034)

## Functional classification
- KEGG Orthology (KO) > Brite Hierarchies > Protein families: signaling and cellular processes > G protein-coupled receptors
- G protein-coupled receptors > Rhodopsin family > Biogenic amine > Dopamine

## Genes in model organisms
- Homo sapiens (human): DRD1
- Mus musculus (house mouse): Drd1
- Drosophila melanogaster (fruit fly): Dop1R1
- Caenorhabditis elegans (nematode): dop-1
- Rattus norvegicus (rat): Drd1
- Danio rerio (zebrafish): drd1b, drd1a

## Cross-references
- GO: 0001588

## References
- Zhou QY et al. Cloning and expression of human and rat D1 dopamine receptors. Nature 347:76-80 (1990) PMID:2168520
